(Gal)2 (GalNAc)1 (GlcNAc)1 (LFuc)1
KEGG glycan G07038

[Properties]
* Mass: 894.8
* Composition: (Gal)2 (GalNAc)1 (GlcNAc)1 (LFuc)1

[Cross-references]
* CCSD
* GlyTouCan: G46711IU
* JCGGDB: JCGG-STR012900
